Biotin biosynthesis in Corynebacterium efficiens (strain DSM 44549 / YS-314 / AJ 12310 / JCM 11189 / NBRC 100395)

Class: Cofactor biosynthesis

Sub-pathway: biotin from 7,8-diaminononanoate
Step 1 of 2: ATP-dependent dethiobiotin synthetase BioD, gene bioD (CE1420), UniProt Q8FPS0, EC 6.3.3.3
  (7R,8S)-7,8-diammoniononanoate + CO2 + ATP = (4R,5S)-dethiobiotin + ADP + phosphate + 3 H(+) [RHEA:15805]
  Cofactors: Mg(2+)
  Location: Cytoplasm
  Function: Catalyzes a mechanistically unusual reaction, the ATP-dependent insertion of CO2 between the N7 and N8 nitrogen atoms of 7,8-diaminopelargonic acid (DAPA, also called 7,8-diammoniononanoate) to form a ureido ring.
  Evidence for the pathway: by sequence model
Step 2 of 2: Biotin synthase, gene bioB (CE0089), UniProt Q8FUD1, EC 2.8.1.6
  (4R,5S)-dethiobiotin + (sulfur carrier)-SH + 2 reduced [2Fe-2S]-[ferredoxin] + 2 S-adenosyl-L-methionine = (sulfur carrier)-H + biotin + 2 5'-deoxyadenosine + 2 L-methionine + 2 oxidized [2Fe-2S]-[ferredoxin] [RHEA:22060]
  Cofactors: [4Fe-4S] cluster, [2Fe-2S] cluster
  Function: Catalyzes the conversion of dethiobiotin (DTB) to biotin by the insertion of a sulfur atom into dethiobiotin via a radical-based mechanism.
  Evidence for the pathway: by sequence model
